Pathway figure: Plant small peptides (SPs) regulate abiotic stress responses (A) Small peptides regulating drought stress responses
Paper: Decoding small peptides: Regulators of plant growth and stress resilience. Fei Xiao, et al. J Integr Plant Biol. 2025 Mar 10;67(3). PMC11951405, F6
Candidate Homo sapiens genes, from OCR of the figure and alias matching: CDC42EP5, STK16, TAOK2, WNK1, FER, SCN4A, TUBE1

Caption: Plant small peptides (SPs) regulate abiotic stress responses (A) Small peptides regulating drought stress responses. Root‐derived CLE25 acts as a mobile signaling molecule that modulates abscisic acid (ABA) biosynthesis and promotes stomatal closure through long‐distance root‐to‐shoot signaling in response to water deficit. CLE9, specifically expressed in guard cells, serves as a local signal that enhances drought resistance by regulating stomatal closure. Additionally, CEP5 positively regulates drought tolerance, while PSK enhances osmotic stress tolerance. (B) Salt tolerance mechanisms regulated by SPs. This section of the diagram illustrates the signaling pathways involving RALF22, RALF23, and PIP3 in modulating plant responses to salt stress. Under non‐stress conditions, LRX3 and LRX4 bind to RALF22 and RALF23, inhibiting their interaction with the receptor FER and preventing FER internalization. Salt stress disrupts the cell wall and activates S1P protease activity, leading to the release of RALF22 and RALF23 from LRX proteins, thus allowing FER internalization through an endosomal pathway. This internalization alters cell wall integrity, inhibits ABA signaling, and inhibits the accumulation of reactive oxygen species (ROS), thereby enhancing salt tolerance. Furthermore, under salt stress, PIP3 binds to its receptor RLK7, initiating a ligand‐receptor cascade that activates the MAPK3/MAPK6 pathway, which is crucial for maintaining Na⁺ homeostasis and further supporting salt tolerance. (C) CLE45 peptide functionality under heat stress. The CLE45 peptide is recognized by the SKM1 and SKM2 receptors. Under heat stress, CLE45 expression expands from the stigma to the pistil tract, where pollen tubes develop. Pollen grains express receptors for CLE45, facilitating the pollen–pistil interaction. This interaction, mediated by the CLE45‐SKM1/2 signaling pathway, enhances pollen viability and promotes pollen tube growth, thereby ensuring successful seed production even at elevated temperatures. CLE, CLAVATA3/ESR‐related peptide; CEP, C‐terminally encoded peptide; FER, FERONIA; LRX, leucine‐rich repeat extensins; MAPK, mitogen‐activated protein kinase; PIP, PAMP‐induced secreted peptide; PSK, phytosulfokine; RLK7, Receptor‐Like Kinase 7; SKM1/2, Sterility‐Regulating Kinase Member 1/2
